Chlorophyll a biosynthesis II

Organism: Oryza sativa
Source: Plant Reactome R-OSA-1119605; GO: chlorophyll biosynthetic process (GO:0015995)

Data source: RiceCyc

Parent pathway: Cofactor biosyntheses

Steps in order:

Step 1. chlorophyllide a+geranylgeranyl diphosphate->geranylgeranyl-chlorophyll a+diphosphate
Equation: chlorophyllide a + geranylgeranyl diphosphate -> geranylgeranyl-chlorophyll a + PPi
Compartment: plastid stroma
Where:
  geranylgeranyl diphosphate = 2-trans,6-trans,10-trans-geranylgeranyl diphosphate
Next: step 2

Step 2. geranylgeranyl-chlorophyll a+NADPH->dihydrogeranylgeranyl-chlorophyll a+NADP+
Equation: geranylgeranyl-chlorophyll a + NADPH -> dihydrogeranylgeranyl-chlorophyll a + NADP+
Compartment: plastid stroma
Catalyst: geranylgeranyl reductase (LOC_OS02G51080.1) (CHLP)
Next: step 3

Step 3. dihydrogeranylgeranyl-chlorophyll a+NADPH->tetrahydrogeranylgeranyl-chlorophyll a+NADP+
Equation: dihydrogeranylgeranyl-chlorophyll a + NADPH -> tetrahydrogeranylgeranyl-chlorophyll a + NADP+
Compartment: plastid stroma
Catalyst: geranylgeranyl reductase (LOC_OS02G51080.1) (CHLP)
Next: step 4

Step 4. tetrahydrogeranylgeranyl-chlorophyll a+NADPH->chlorophyll a+NADP+
Equation: tetrahydrogeranylgeranyl-chlorophyll a + NADPH -> chlorophyll a + NADP+
Compartment: plastid stroma
Catalyst: geranylgeranyl reductase (LOC_OS02G51080.1) (CHLP)

Genes (1): CHLP